CD40LG (CD40 ligand)
Signalling relations curated in SPIKE. Organism: Homo sapiens.

Upstream: IRF3 regulates (effect not stated) CD40LG by indirect. Extracted automatically from Kegg XML filespath:hsa04620
Upstream: STAT1 regulates (effect not stated) CD40LG by indirect. Extracted automatically from Kegg XML filespath:hsa04620
Downstream: CD40LG activates (+) CD40 by physical interaction [Perkins 2007, PMID 17183360]